RHEA:76639: cytosine(out) = cytosine(in)

Left side:
- cytosine (outside): CHEBI:16040; formula C4H5N3O, charge 0; SMILES Nc1cc[nH]c(=O)n1
Right side:
- cytosine (inside): CHEBI:16040; formula C4H5N3O, charge 0; SMILES Nc1cc[nH]c(=O)n1
Reaction SMILES (left to right): NC1=NC(=O)NC=C1>>NC1=NC(=O)NC=C1
Status: approved, transport across a membrane, chemically balanced.
Cross-references: Reactome R-HSA-109527.3; Reactome R-HSA-109529.3

Enzymes curated in Swiss-Prot (3 proteins, 3 organisms):
- Plasmodium falciparum (isolate 3D7): NT1, Nucleoside transporter 1 (Q8IDM6; experimental; PMID:10861212)
- Plasmodium berghei (strain Anka): NT1, Nucleoside transporter 1 (A0A509AYF4; by similarity)
- Plasmodium vivax (strain Salvador I): NT1, Nucleoside transporter 1 (A5K8B0; by similarity)

Literature: PMID:10861212
